Decreased, neuroplasticity leads to Increased, agitation
Key event relationship 1448, AOP-Wiki
Upstream event: Decreased, neuroplasticity
Downstream event: Increased, agitation

Part of:
- Network of SSRIs (selective serotonin reuptake inhibitors) (AOP 214)
- Mental stress to agitation (AOP 222)
- Serotonin transporter activation to agitation (AOP 225)